# (+)-delta-cadinene synthase
KEGG ortholog K14183
Symbol: CDN1
EC: 4.2.3.13

Reactions catalysed
  trans,trans-Farnesyl diphosphate <=> delta-Cadinene + Diphosphate (R02311)

Pathways
  Sesquiterpenoid and triterpenoid biosynthesis (map00909)
  Metabolic pathways (map01100)
  Biosynthesis of secondary metabolites (map01110)

Functional classification
  Enzymes > 4. Lyases > 4.2  Carbon-oxygen lyases > 4.2.3  Acting on phosphates > 4.2.3.13  (+)-delta-cadinene synthase

Cross-references
  GO: 0047461

References
  Chen XY et al. Cloning, expression, and characterization of (+)-delta-cadinene synthase: a catalyst for cotton phytoalexin biosynthesis. Arch Biochem Biophys 324:255-66 (1995) PMID:8554317
